NUFIP2: innate immunity interactions
Curated in InnateDB. Organism: Homo sapiens.

BMI1 physically associates with NUFIP2 (physical association). coimmunoprecipitation, epithelial cell, prostate gland, PMID 24457600